Category: NK cell
Organism: Homo sapiens
Source: LRdb, cell type

Members (5):
1. CCR1, CCR2, CCR4, CX3CR1, XCR1